Organism: Ralstonia
Source: RegPrecise 3
Regulator type: Transcription factor
Regulation mode: activator (repressor)
Genomes: Cupriavidus taiwanensis (3 genes); Ralstonia eutropha JMP134 (3 genes); Ralstonia metallidurans CH34 (11 genes); Ralstonia solanacearum GMI1000 (3 genes); Ralstonia eutropha H16 (4 genes); Ralstonia pickettii 12J (13 genes)
Most common sites: ACCTTCCAATGATGGTAAGGT, CGCTTCCCACCATGGGAAGGT, ACCTTCCCATGGCGGGAAGGA, CGCTTCCCATGGTGGCAAGGT, ACCTTCCTATGATGGTAAGGT, ACGTTCCTGCCGTGGGAACGT

Regulated gene orthologs, most conserved first:
- copA (Copper-translocating P-type ATPase (EC 3.6.3.4)): 6 of 6 genomes (RALTA_A3123, Reut_A3376, Rmet_3524, RS02623, H16_A3668, Rpic_3543)
- cueR (Copper-responsive transcriptional regulator, MerR family): 5 of 6 genomes (RALTA_A3122, Reut_A3375, RS02622, H16_A3667, Rpic_3542)
- copZ (Copper chaperone): 5 of 6 genomes (RALTA_A3125, Reut_A3377, RS02624, H16_A3669, Rpic_3544)
- copA2 (Copper-translocating P-type ATPase (EC 3.6.3.4)): 3 of 6 genomes (pMOL30_143, H16_A2173, Rpic_1804)
- cusD (Heavy metal efflux RND transmembrane protein): 2 of 6 genomes (Rmet_5030, Rpic_1649)
- cusC (Heavy metal efflux RND outer membrane protein, CzcC family): 2 of 6 genomes (Rmet_5031, Rpic_1648)
- cusB (Heavy metal efflux RND transporter, membrane fusion protein, CzcB family): 2 of 6 genomes (Rmet_5032, Rpic_1647)
- cusA (Heavy metal efflux RND transmembrane protein, CzcA family): 2 of 6 genomes (Rmet_5033, Rpic_1646)
- cusF (Heavy metal efflux RND periplasmic protein): 2 of 6 genomes (Rmet_5034, Rpic_1645)
- copG (CopG protein): 1 of 6 genomes (pMOL30_144)
- cueR2 (Copper-responsive transcriptional regulator, MerR family): 1 of 6 genomes (Rpic_1805)

Regulog: CueR - Ralstonia
Biological process: Copper resistance
Effector: Copper ion, (Cu+)
Regulator family: MerR
